PRAME (preferentially expressed antigen in melanoma)
Signalling relations curated in SPIKE. Organism: Homo sapiens.

- Interacts with: UBE2F (Y2H) [PMID 19549727]; WHR1 (Y2H) [PMID 14667819, 17145710]